Possible Homo sapiens genes, matched automatically to the figure's text: CDH1, ZEB1, CDH2
Possible Mus musculus genes, matched automatically to the figure's text: Cdh1, Zeb1, Cdh2

Caption: EMT is the process of epithelial-to-mesenchymal transition, during which epithelial markers such as E-cadherin and claudins are decreased, while mesenchymal markers such as vimentin, N-cadherin, fibronectin, and MMPs are increased. Hypoxia-induced HIF-1α can regulate the expression level of lncRNA and form a mutual activation pathway with lncRNA, thereby promoting the production of EMT-TFs and promoting the process of tumor EMT.
Paper: Regulating the Expression of HIF-1α or lncRNA: Potential Directions for Cancer Therapy. Minghui Zhang, et al. Cells. 2022 Sep;11(18):2811. PMC9496732, AF3
Pathway figure: Regulating the Expression of HIF-1A or lncRNA: Potential Directions for Cancer Therapy
